Cytochrome c oxidase subunit 1 (UniProt Q85E88, BMDBP00050)

Organism: Bos taurus
Type: enzyme
General function: Energy production and conversion

Associated metabolites
Copper; Heme